Equation: beta-nicotinamide D-ribonucleotide + H2O = nicotinate beta-D-ribonucleotide + NH4(+)
Left side:
- beta-nicotinamide D-ribonucleotide [NMN−]: CHEBI:14649; formula C11H14N2O8P, charge -1; SMILES NC(=O)c1ccc[n+]([C@@H]2O[C@H](COP(=O)([O-])[O-])[C@@H](O)[C@H]2O)c1
- H2O [water]: CHEBI:15377; formula H2O, charge 0; SMILES O
Right side:
- nicotinate beta-D-ribonucleotide [nicotinate D-ribonucleotide(2−)]: CHEBI:57502; formula C11H12NO9P, charge -2; SMILES O=C([O-])c1ccc[n+]([C@@H]2O[C@H](COP(=O)([O-])[O-])[C@@H](O)[C@H]2O)c1
- NH4(+) [ammonium]: CHEBI:28938; formula H4N, charge 1; SMILES [NH4+]
Reaction SMILES (left to right): NC(=O)C1=C[N+]([C@@H]2O[C@H](COP(=O)([O-])[O-])[C@@H](O)[C@H]2O)=CC=C1.[H]O[H]>>O=C([O-])C1=CC=C[N+]([C@@H]2O[C@H](COP(=O)([O-])[O-])[C@@H](O)[C@H]2O)=C1.[H][N+]([H])([H])[H]
Status: approved, chemically balanced.

Enzymes curated in Swiss-Prot (6 proteins, 6 organisms):
- Escherichia coli (strain K12): pncC (P0A6G3; experimental; PMID:21953451)
- Shewanella oneidensis (strain ATCC 700550 / JCM 31522 / CIP 106686 / LMG 19005 / NCIMB 14063 / MR-1): pncC (Q8EK32; experimental; PMID:21953451)
- Enterobacter agglomerans (Erwinia herbicola) (Pantoea agglomerans): pncC (P51967)
- Escherichia coli O6:H1 (strain CFT073 / ATCC 700928 / UPEC): pncC (P0A6G4)
- Pseudomonas putida (Arthrobacter siderocapsulatus): pncC (P72227)
- Shigella flexneri: pncC (Q83JZ0)

Literature: PMID:4144084, PMID:21953451

Enzyme classification: EC 3.5.1.42, nicotinamide-nucleotide amidase
Gene Ontology function: GO:0019159 nicotinamide-nucleotide amidase activity
Cross-references: EcoCyc NMNAMIDOHYDRO-RXN; MetaCyc NMNAMIDOHYDRO-RXN; KEGG R02322
Rhea entry RHEA:12400.
